Caption: Signaling pathway diagram generated in Cytoscape software. Visual properties of nodes and edges are user‐specified. Diagrams can be generated for any network directly in GUI or through text/tabular file specification of nodes and connectivity.
Paper: A Six‐Stage Workflow for Robust Application of Systems Pharmacology. K Gadkar, et al. CPT Pharmacometrics Syst Pharmacol. 2016 May;5(5):235-249. PMC4879472, F2
Pathway figure: Signaling pathway diagram generated in Cytoscape software
